microRNA: mmu-miR-330-5p
Species: Mus musculus
Database: miRTarBase
Content: experimentally tested microRNA to target interactions; genes are those of the organism named

Repressed targets with strong evidence (2):
- Cdc42 (cell division cycle 42): Immunofluorescence, Luciferase reporter assay, qRT-PCR, Western blot (site CGGGGAGGTGAGTTCCCAGAGA, CGGGGAGGTGAGTTGCACAGAC); PMID 28223918
- Pdia3 (protein disulfide isomerase associated 3): Luciferase reporter assay, Microarray, qRT-PCR, Western blot; PMID 26402295

Weak evidence from HITS-CLIP, PMID 19536157 (1):
Ephb3

Weak evidence from HITS-CLIP, PMID 21258322 (14):
- Clgn (calmegin)
- Dync1li2 (dynein, cytoplasmic 1 light intermediate chain 2)
- Efr3b (EFR3 homolog B)
- Exoc8 (exocyst complex component 8)
- Fbxl16 (F-box and leucine-rich repeat protein 16)
- Mylip (myosin regulatory light chain interacting protein)
- Phactr1 (phosphatase and actin regulator 1)
- Rnf150 (ring finger protein 150)
- Selenoi (selenoprotein I)
- Tars2 (threonyl-tRNA synthetase 2, mitochondrial (putative))
- Tbx5 (T-box 5)
- Tmem179 (transmembrane protein 179)
- Usp22 (ubiquitin specific peptidase 22)
- Vsx1 (visual system homeobox 1)

Weak evidence from HITS-CLIP, PMID 23597149 (1):
Ccdc25

Weak evidence from HITS-CLIP, PMID 25083871 (3):
Ildr2, Maff, Map3k7
